MNXR144631: R06020

Reaction: UDP (MNXM1102128) + 1,3-beta-Glucan (MNXM90673) = UDP-alpha-D-glucose (MNXM1364019)
Not balanced or not checked.
Compounds:
- UDP (MNXM1102128; chebi:58223), C9H11N2O12P2, charge -3, SMILES O=C1C=CN([C@@H]2O[C@H](COP(=O)([O-])OP(=O)([O-])[O-])[C@@H](O)[C@H]2O)C(=O)N1
- 1,3-beta-Glucan (MNXM90673; seedM:cpd11791)
- UDP-alpha-D-glucose (MNXM1364019; chebi:58885), C15H22N2O17P2, charge -2, SMILES O=C1C=CN([C@@H]2O[C@H](COP(=O)([O-])OP(=O)([O-])O[C@H]3O[C@H](CO)[C@@H](O)[C@H](O)[C@H]3O)[C@@H](O)[C@H]2O)C(=O)N1
EC numbers: 2.4.1.34 (1,3-beta-glucan synthase)

The same reaction in each source database:
- ModelSEED rxn09400 (R06020; 1,3-beta-glucan synthase): UDP-glucose = UDP + 1,3-beta-Glucan
